Relations of Homo sapiens LINC02443 in Comparative Toxicogenomics Database, through Pathway Commons

LINC02443 is affected by Aflatoxin B2 alpha [PMID 30157460]; aflatoxin B1 [PMID 30157460]; benzo[a]pyrene [PMID 30157460].